Organism: Homo sapiens

Components:
- zinc(2+) (CHEBI:29105), 1 copy
- MEN1 (Menin, UniProt O00255), 1 copy
- HCFC1 (Host cell factor 1, UniProt P51610)
- WDR5 (WD repeat-containing protein 5, UniProt P61964), 1 copy
- KMT2A (Histone-lysine N-methyltransferase 2A, UniProt Q03164), 1 copy
- RBBP5 (Retinoblastoma-binding protein 5, UniProt Q15291), 1 copy
- DPY30 (Protein dpy-30 homolog, UniProt Q9C005), 2 copies
- ASH2L (Set1/Ash2 histone methyltransferase complex subunit ASH2, UniProt Q9UBL3), 1 copy
- HCFC2 (Host cell factor 2, UniProt Q9Y5Z7)

Disease: Wiedemann-Steiner syndrome [MONDO:0011518]: a rare, genetic multiple congenital anomalies/dysmorphic syndrome characterized by short stature, hypertrichosis cubiti, facial dysmorphism (hypertelorism, long eyelashes, thick eyebrows, downslanted, vertically narrow, long palpebral fissures, wide nasal bridge, broad nasal tip, long philtrum), developmental delay, and mild to moderate intellectual disability. It has a variable clinical phenotype with additional manifestations reported including muscular hypotonia, patent ductus arteriosus, small hands and feet, hypertrichosis on the back, behavioral difficulties, and seizures.; Leukemia [EFO:0000565]: a large variety of mutations in KMT2A cause a range of different leukemias, a malignant (clonal) hematologic disorder, involving hematopoietic stem cells and characterized by the presence of primitive or atypical myeloid or lymphoid cells in the bone marrow and the blood.
EC: 2.1.1.354
Rhea reactions: RHEA:60260
PDB structures: 5F6L, 3EMH, 3U85, 4RIQ
Evidence: biological system reconstruction evidence based on inference from background scientific knowledge used in manual assertion (ECO:0005547)
References: PMID 31804488, PMID 23508102, PMID 25998713, PMID 26886794

Complex: Histone-lysine N-methyltransferase complex, KMT2A variant
Complex Portal accession: CPX-5850
Also called: MLL1 methyltransferase complex; MLL complex

Histone lysine methyltransferase complex which methylates lysine-4 on the histone H3 tail at important regulatory regions in the genome and thus modulates chromatin structures and DNA accessibility. Distinct H3K4 methylation states are recognized by chromatin reader modules leading to specific transcription outcomes.

Properties: The KMT2A SET domain adopts a conformation that is inefficient in catalysis, but interaction with the WDR5-RBBP5-ASH2L module results in a conformational change which enhances enzymatic activity. DPY30 functions through ASH2L intrinsically disordered regions to stabilize ASH2L-nucleosome core particle (NCP) interactions and restrict the rotational dynamics of the complex on the NCP. HCFC1/2 subunits may be mutually exclusive in individual complexes. May also include OGT (O15294) and PSIP1 (O75475).

Gene Ontology: histone methyltransferase activity (H3-K4 specific) (GO:0042800); nucleosome binding (GO:0031491); MLL1 complex (GO:0071339)